A compound

## Properties
  Formula: C5H8O5
  Exact mass: 148.0372
  Mol weight: 148.11

## Reactions
  D-Apiofuranose + NAD+ <=> this compound + NADH + H+ (R12502, EC 1.1.1.420)
  this compound + H2O <=> D-Apionate (R12670, EC 3.1.1.115)

The compound described above: D-Apionolactone
KEGG compound C22218
Also called: (3R,4R)-3,4-Dihydroxy-4-(hydroxymethyl)oxolan-2-one

## Cross-references
  PubChem: 405226409
  PDB-CCD: 89Y[PDBj]
